SynGO synapse annotation of Sv2a
GO-CAM causal activity model. Organism: Mus musculus.
Rationale: Fig 2: SV2A/B deficiency causes a decrease in evoked responses induced by isolated action potentials without a change in mini frequency, mini amplitude, apparent Ca2+ sensitivity of release, or the size of the RRP. Fig3: no difference between synapses lacking only SV2B or both SV2A and SV2B in the size of the ionomycin-releasable RRP or the kinetics of ionomycin-induced release. Hence, SV2 acts at a novel step in synaptic vesicle exocytosis that renders primed vesicles Ca2+ responsive. Comment bij expert: "Conclusions reached from SV2A/B DKO neurons. SV2B KO neurons do not show phenotype (Suppl Fig 1 and Janz et al 1999)." 13/2/2017 Pim -This paper builds on top of the known presynaptic localization of SV2A/SV2B and its interaction with proteins of the the SNARE-complex that directly executes the SV fusion (see Introduction) -This paper details the effect of SV2A/SV2B deletion on SV fusion --> priming of the SNARE-complex -The effect of SV2A is derived from comparisons of SV2B and SV2A/B double KO animals; any difference between these two strains is caused by function of SV2A (see comment expert above). Experimental description: Cultured cortical neurons from SV2A wild-type/SV2B homozygous [SV2A(+/+)/SV2B(-/-)] pups and SV2A/SV2B homozygous [SV2A(-/-)/SV2B(-/-)] pups were used in the experiments in this study

Annotated activities:
1. activity of Sv2a [cell-based assay, knockout, patch-clamp recording: PMID 19176798]
   part of: synaptic vesicle priming (occurs in glutamatergic synapse (part of neocortex)) [PMID 19176798]
2. activity of Sv2a [cell-based assay, knockout, patch-clamp recording: PMID 19176798]
   part of: synaptic vesicle priming (occurs in GABA-ergic synapse (part of neocortex)) [PMID 19176798]

Gene products: Sv2a